(S)-2-Hydroxyglutarate (cpd02041) in ModelSEED biochemistry

formula C5H6O5, charge -2, mass 146.0; SMILES O=C([O-])CC[C@H](O)C(=O)[O-]; InChIKey HWXBTNAVRSUOJR-VKHMYHEASA-L

Synonyms: (2S)-2-hydroxypentanedioate; (2S)-2-hydroxypentanedioic acid; (S)-2-hydroxyglutaric acid; L-2-hydroxyglutarate; L-2-hydroxyglutaric acid

KEGG C03196; MetaCyc CPD-381; ChEBI 16782; BiGG S2hglut

Formed in:
- H2O + Glyoxalate + Propionyl-CoA => CoA + H+ + (S)-2-Hydroxyglutarate (rxn15093, EC 2.3.3.11)
- 2-Oxoglutarate + FADH2 => FAD + (S)-2-Hydroxyglutarate (rxn15408, EC 1.1.99.2)
- O2 + 2-Oxoglutarate + Glutarate => CO2 + Succinate + (S)-2-Hydroxyglutarate (rxn48863)
- 2-Oxoglutarate + GDP-D-glycero-alpha-D-manno-heptose <=> (S)-2-Hydroxyglutarate + GDP-D-glycero-4-keto-alpha-D-lyxo-heptose (rxn56879)
- O2 + Glutarate => CO2 + Succinate + (S)-2-Hydroxyglutarate (rxn58231)
Consumed in:
- (S)-2-Hydroxyglutarate + A <=> 2-Oxoglutarate + AH2 (rxn05805, EC 1.1.99.2)
- NAD + (S)-2-Hydroxyglutarate <=> NADH + 2-Oxoglutarate + H+ (rxn10432, EC 1.1.1.399, 1.1.1.95)
- (S)-2-Hydroxyglutarate + 7,8-dihydropterin-6-ylmethyl-1-(4-aminophenyl)-1-deoxy-5-[1-A-D-ribofuranosyl 5'-triphosphate]-D-ribitol <=> PPi + didemethylated 7,8-dihydromethanopterin (rxn10549)
- Acetyl-CoA + (S)-2-Hydroxyglutarate <=> Acetate + 2-Hydroxyglutaryl-CoA (rxn15439, EC 2.8.3.12)
- (S)-2-Hydroxyglutarate + Acceptor <=> 2-Oxoglutarate + Donor-H2 (rxn17388, EC 1.1.99.2)
- (S)-2-Hydroxyglutarate + 7,8-H2pterin-6-ylmethyl-l-(4-aminophenyl)-1-deoxy-5-[1-alpha -D- ribofuranosyl triphosphate]-D-ribitol <=> PPi + demethylated 7,8-dihydromethanopterin (rxn20805)
- O2 + (S)-2-Hydroxyglutarate => 2-Oxoglutarate + H2O2 (rxn26313, EC 1.1.3.15)
- (S)-2-Hydroxyglutarate + 7,8-H2pterin-6-ylmethyl-l-(4-aminophenyl)-1-deoxy-5-[1-alpha -D- ribofuranosyl triphosphate]-D-ribitol => PPi + 7,8-Dihydromethanopterin (rxn42782)
- (S)-2-Hydroxyglutarate + Sulfur-Acceptors <=> 2-Oxoglutarate + 2 H+ + Donor-H2 (rxn49399)
- (S)-2-Hydroxyglutarate + a_quinone <=> 2-Oxoglutarate + a quinol (rxn54521)
- (S)-2-Hydroxyglutarate + ETR-Quinones <=> 2-Oxoglutarate + ETR-Quinols (rxn57719)